Spo11 (MGI:MGI:1349669)
Organism: Mus musculus
Type: Gene Ontology causal activity model

Annotated activities:
- Spo11 acts causally upstream of or within leptotene [mutant phenotype: PMID 17010969]
- Spo11 acts causally upstream of or within meiotic telomere clustering [mutant phenotype: PMID 17010969]
- Spo11 acts causally upstream of or within reciprocal meiotic recombination [mutant phenotype: PMID 16307920]
- Spo11 acts causally upstream of or within male meiosis I (occurs in spermatocyte) [mutant phenotype: PMID 17696610]
- Spo11 acts causally upstream of or within homologous chromosome pairing at meiosis (occurs in spermatocyte) [mutant phenotype: PMID 18694567]
- Spo11 acts causally upstream of or within double-strand break repair involved in meiotic recombination [genetic interaction: PMID 27760146]
- Spo11 acts causally upstream of or within ovarian follicle development [mutant phenotype: PMID 15640358]
- Spo11 acts causally upstream of or within oogenesis [mutant phenotype: PMID 22530760]
- Spo11 acts causally upstream of or within homologous chromosome pairing at meiosis [mutant phenotype: PMID 24589552]
- Spo11 acts causally upstream of or within protein localization to chromosome (primary input Rec114) [mutant phenotype: PMID 20551173]
- Spo11 acts causally upstream of or within spermatid development (occurs in spermatocyte) [mutant phenotype: PMID 17696610]
- Spo11 acts causally upstream of or within synaptonemal complex assembly [mutant phenotype: PMID 27760146]
Other statements:
- Spo11 (located in chromosome, telomeric region (part of embryonic stem cell)) [direct assay: PMID 20336070]